Class: enzyme

Members:
1. acyl-CoA synthetase short chain family member 2: ACSS2 (acyl-CoA synthetase short chain family member 2)

Target family: Acyl-CoA synthetases